Caption: Synthetic pathway to the key intermediate 8
Paper: Synthesis of [3H]muscimol. Michal Kriegelstein, et al. J Labelled Comp Radiopharm. 2025 Aug 11;68(9-10). PMC12340338, F1
Pathway figure: Synthesis of [3H]muscimol
